# Sodium/glucose cotransporter 1 (gene SLC5A1, UniProt P13866, HMDBP02902, locus 22q12.3); also called High affinity sodium-glucose cotransporter, Na(+)/glucose cotransporter 1, Solute carrier family 5 member 1

Organism: Homo sapiens
Location: Membrane; Multi-pass membrane protein
General function: Involved in transporter activity
Specific function: Actively transports glucose into cells by Na(+) cotransport with a Na(+) to glucose coupling ratio of 2:1. Efficient substrate transport in mammalian kidney is provided by the concerted action of a low affinity high capacity and a high affinity low capacity Na(+)/glucose cotransporter arranged in series along kidney proximal tubules.
Domains: SSF (PF00474)

## Pathways
Bile secretion (map04976); Carbohydrate digestion and absorption (map04973); Lactose Degradation (SMP00457); Lactose Intolerance (SMP00458); Mineral absorption (map04978); Trehalose Degradation (SMP00467)

## Associated metabolites
Sodium

## Gene Ontology
Biological process: carbohydrate metabolic process; intestinal absorption; small molecule metabolic process
Cellular component: apical plasma membrane; brush border membrane; integral to plasma membrane; cell-cell junction
Component: membrane; cell part
Function: transporter activity
Molecular function: glucose:sodium symporter activity
Process: transmembrane transport; establishment of localization; transport

## References
PMID 14702039, PMID 10591208, PMID 15461802, PMID 2490366, PMID 8195156, PMID 8567640, PMID 2008213, PMID 10036327, PMID 11406349